A glycan

Properties
Mass: 2027.8 (Asn)
Composition: (Glc)1 (GlcNAc)2 (Man)9 (Asn)1

Pathways
N-Glycan biosynthesis (map00510)
Metabolic pathways (map01100)
Protein processing in endoplasmic reticulum (map04141)

Modules
N-glycan precursor trimming (M00073)
N-glycan biosynthesis, high-mannose type (M00074)

This glycan is (Glc)1 (GlcNAc)2 (Man)9 (Asn)1.
KEGG glycan G00010
